FANCL
Organism: Homo sapiens
Identifier: Q9NW38
Protein name: E3 ubiquitin-protein ligase FANCL

Regulation collected from pathway and interaction resources:
1. UBE2T (Ubiquitin-conjugating enzyme E2 T) activates FANCL [DIP, HINT, Lit-BM-17, SIGNOR, SPIKE, Wang; PMID 24389026, 16916645, 19111657, 21775430, 24623813, 25464845, 26046368, 28162934, 30335751, 31873223, 32092106, 32420600, 33686268, 36385258, 17768402]
2. FANCD2 (Fanconi anemia group D2 protein) activates FANCL [HINT, SPIKE, Wang; PMID 24623813, 25489943, 27986371, 28162934, 30335751, 30456385, 31253762, 32092106, 32420600, 32510829, 33686268, 36385258, 17488615]
3. FANCI (Fanconi anemia group I protein) activates FANCL [HINT, SPIKE, Wang; PMID 24623813, 27986371, 30456385, 32092106, 32510829, 33686268, 36385258, 17488615]
4. FANCB (Fanconi anemia group B protein) activates FANCL [HINT, Lit-BM-17, Wang; PMID 16720839, 17396147, 33686268]
5. PCNA (DNA sliding clamp PCNA) activates FANCL [HINT, SPIKE; PMID 20937699, 30456385]
6. ACVR1 (Activin receptor type-1) acts on FANCL [HPRD, PhosphoPoint; PMID 15761153]
7. ATR (Serine/threonine-protein kinase ATR) activates FANCL [SPIKE, Wang; PMID 15314022]
8. BIRC6+RPS27A complex activates FANCL [SIGNOR; PMID 34199813]
9. BIRC6+UBA52 complex activates FANCL [SIGNOR; PMID 34199813]
10. BIRC6+UBB complex activates FANCL [SIGNOR; PMID 34199813]
11. BIRC6+UBC complex activates FANCL [SIGNOR; PMID 34199813]
12. BMPR1B (Bone morphogenetic protein receptor type-1B) acts on FANCL [HPRD, PhosphoPoint; PMID 15761153]
13. CENPS+CENPX complex activates FANCL [SPIKE; PMID 20347429]
14. CHEK1 (Serine/threonine-protein kinase Chk1) activates FANCL [SPIKE, Wang; PMID 19861535]
15. GSK3B (Glycogen synthase kinase-3 beta) acts on FANCL [PhosphoSite; PMID 23783032]
16. RPS27A+UBE2A complex activates FANCL [SIGNOR; PMID 34199813]
17. RPS27A+UBE2B complex activates FANCL [SIGNOR; PMID 34199813]
18. RPS27A+UBE2C complex activates FANCL [SIGNOR; PMID 34199813]
19. RPS27A+UBE2D1 complex activates FANCL [SIGNOR; PMID 34199813]
20. RPS27A+UBE2D2 complex activates FANCL [SIGNOR; PMID 34199813]
21. RPS27A+UBE2D3 complex activates FANCL [SIGNOR; PMID 34199813]
22. RPS27A+UBE2D4 complex activates FANCL [SIGNOR; PMID 34199813]
23. RPS27A+UBE2E1 complex activates FANCL [SIGNOR; PMID 34199813]
24. RPS27A+UBE2E2 complex activates FANCL [SIGNOR; PMID 34199813]
25. RPS27A+UBE2E3 complex activates FANCL [SIGNOR; PMID 34199813]
26. RPS27A+UBE2G1 complex activates FANCL [SIGNOR; PMID 34199813]
27. RPS27A+UBE2G2 complex activates FANCL [SIGNOR; PMID 34199813]
28. RPS27A+UBE2H complex activates FANCL [SIGNOR; PMID 34199813]
29. RPS27A+UBE2I complex activates FANCL [SIGNOR; PMID 34199813]
30. RPS27A+UBE2J1 complex activates FANCL [SIGNOR; PMID 34199813]
31. RPS27A+UBE2J2 complex activates FANCL [SIGNOR; PMID 34199813]
32. RPS27A+UBE2K complex activates FANCL [SIGNOR; PMID 34199813]
33. RPS27A+UBE2L3 complex activates FANCL [SIGNOR; PMID 34199813]
34. RPS27A+UBE2L5 complex activates FANCL [SIGNOR; PMID 34199813]
35. RPS27A+UBE2L6 complex activates FANCL [SIGNOR; PMID 34199813]
36. RPS27A+UBE2M complex activates FANCL [SIGNOR; PMID 34199813]
37. RPS27A+UBE2N complex activates FANCL [SIGNOR; PMID 34199813]
38. RPS27A+UBE2NL complex activates FANCL [SIGNOR; PMID 34199813]
39. RPS27A+UBE2Q1 complex activates FANCL [SIGNOR; PMID 34199813]
40. RPS27A+UBE2Q2 complex activates FANCL [SIGNOR; PMID 34199813]
41. RPS27A+UBE2R2 complex activates FANCL [SIGNOR; PMID 34199813]
42. RPS27A+UBE2S complex activates FANCL [SIGNOR; PMID 34199813]
43. RPS27A+UBE2T complex activates FANCL [SIGNOR; PMID 34199813]
44. RPS27A+UBE2U complex activates FANCL [SIGNOR; PMID 34199813]
45. RPS27A+UBE2V1 complex activates FANCL [SIGNOR; PMID 34199813]
46. RPS27A+UBE2V2 complex activates FANCL [SIGNOR; PMID 34199813]
47. RPS27A+UBE2W complex activates FANCL [SIGNOR; PMID 34199813]
48. RPS27A+UBE2Z complex activates FANCL [SIGNOR; PMID 34199813]
49. TGFBR1 (TGF-beta receptor type-1) acts on FANCL [HPRD, PhosphoPoint; PMID 15761153]
50. UBA52+UBE2A complex activates FANCL [SIGNOR; PMID 34199813]
51. UBA52+UBE2B complex activates FANCL [SIGNOR; PMID 34199813]
52. UBA52+UBE2C complex activates FANCL [SIGNOR; PMID 34199813]
53. UBA52+UBE2D1 complex activates FANCL [SIGNOR; PMID 34199813]
54. UBA52+UBE2D2 complex activates FANCL [SIGNOR; PMID 34199813]
55. UBA52+UBE2D3 complex activates FANCL [SIGNOR; PMID 34199813]
56. UBA52+UBE2D4 complex activates FANCL [SIGNOR; PMID 34199813]
57. UBA52+UBE2E1 complex activates FANCL [SIGNOR; PMID 34199813]
58. UBA52+UBE2E2 complex activates FANCL [SIGNOR; PMID 34199813]
59. UBA52+UBE2E3 complex activates FANCL [SIGNOR; PMID 34199813]
60. UBA52+UBE2G1 complex activates FANCL [SIGNOR; PMID 34199813]
61. UBA52+UBE2G2 complex activates FANCL [SIGNOR; PMID 34199813]
62. UBA52+UBE2H complex activates FANCL [SIGNOR; PMID 34199813]
63. UBA52+UBE2I complex activates FANCL [SIGNOR; PMID 34199813]
64. UBA52+UBE2J1 complex activates FANCL [SIGNOR; PMID 34199813]
65. UBA52+UBE2J2 complex activates FANCL [SIGNOR; PMID 34199813]
66. UBA52+UBE2K complex activates FANCL [SIGNOR; PMID 34199813]
67. UBA52+UBE2L3 complex activates FANCL [SIGNOR; PMID 34199813]
68. UBA52+UBE2L5 complex activates FANCL [SIGNOR; PMID 34199813]
69. UBA52+UBE2L6 complex activates FANCL [SIGNOR; PMID 34199813]
70. UBA52+UBE2M complex activates FANCL [SIGNOR; PMID 34199813]
71. UBA52+UBE2N complex activates FANCL [SIGNOR; PMID 34199813]
72. UBA52+UBE2NL complex activates FANCL [SIGNOR; PMID 34199813]
73. UBA52+UBE2Q1 complex activates FANCL [SIGNOR; PMID 34199813]
74. UBA52+UBE2Q2 complex activates FANCL [SIGNOR; PMID 34199813]
75. UBA52+UBE2R2 complex activates FANCL [SIGNOR; PMID 34199813]
76. UBA52+UBE2S complex activates FANCL [SIGNOR; PMID 34199813]
77. UBA52+UBE2T complex activates FANCL [SIGNOR; PMID 34199813]
78. UBA52+UBE2U complex activates FANCL [SIGNOR; PMID 34199813]
79. UBA52+UBE2V1 complex activates FANCL [SIGNOR; PMID 34199813]
80. UBA52+UBE2V2 complex activates FANCL [SIGNOR; PMID 34199813]
81. UBA52+UBE2W complex activates FANCL [SIGNOR; PMID 34199813]
82. UBA52+UBE2Z complex activates FANCL [SIGNOR; PMID 34199813]
83. UBB+UBE2A complex activates FANCL [SIGNOR; PMID 34199813]
84. UBB+UBE2B complex activates FANCL [SIGNOR; PMID 34199813]
85. UBB+UBE2C complex activates FANCL [SIGNOR; PMID 34199813]
86. UBB+UBE2D1 complex activates FANCL [SIGNOR; PMID 34199813]
87. UBB+UBE2D2 complex activates FANCL [SIGNOR; PMID 34199813]
88. UBB+UBE2D3 complex activates FANCL [SIGNOR; PMID 34199813]
89. UBB+UBE2D4 complex activates FANCL [SIGNOR; PMID 34199813]
90. UBB+UBE2E1 complex activates FANCL [SIGNOR; PMID 34199813]
91. UBB+UBE2E2 complex activates FANCL [SIGNOR; PMID 34199813]
92. UBB+UBE2E3 complex activates FANCL [SIGNOR; PMID 34199813]
93. UBB+UBE2G1 complex activates FANCL [SIGNOR; PMID 34199813]
94. UBB+UBE2G2 complex activates FANCL [SIGNOR; PMID 34199813]
95. UBB+UBE2H complex activates FANCL [SIGNOR; PMID 34199813]
96. UBB+UBE2I complex activates FANCL [SIGNOR; PMID 34199813]
97. UBB+UBE2J1 complex activates FANCL [SIGNOR; PMID 34199813]
98. UBB+UBE2J2 complex activates FANCL [SIGNOR; PMID 34199813]
99. UBB+UBE2K complex activates FANCL [SIGNOR; PMID 34199813]
100. UBB+UBE2L3 complex activates FANCL [SIGNOR; PMID 34199813]
101. UBB+UBE2L5 complex activates FANCL [SIGNOR; PMID 34199813]
102. UBB+UBE2L6 complex activates FANCL [SIGNOR; PMID 34199813]
103. UBB+UBE2M complex activates FANCL [SIGNOR; PMID 34199813]
104. UBB+UBE2N complex activates FANCL [SIGNOR; PMID 34199813]
105. UBB+UBE2NL complex activates FANCL [SIGNOR; PMID 34199813]
106. UBB+UBE2Q1 complex activates FANCL [SIGNOR; PMID 34199813]
107. UBB+UBE2Q2 complex activates FANCL [SIGNOR; PMID 34199813]
108. UBB+UBE2R2 complex activates FANCL [SIGNOR; PMID 34199813]
109. UBB+UBE2S complex activates FANCL [SIGNOR; PMID 34199813]
110. UBB+UBE2T complex activates FANCL [SIGNOR; PMID 34199813]
111. UBB+UBE2U complex activates FANCL [SIGNOR; PMID 34199813]
112. UBB+UBE2V1 complex activates FANCL [SIGNOR; PMID 34199813]
113. UBB+UBE2V2 complex activates FANCL [SIGNOR; PMID 34199813]
114. UBB+UBE2W complex activates FANCL [SIGNOR; PMID 34199813]
115. UBB+UBE2Z complex activates FANCL [SIGNOR; PMID 34199813]
116. UBC+UBE2A complex activates FANCL [SIGNOR; PMID 34199813]
117. UBC+UBE2B complex activates FANCL [SIGNOR; PMID 34199813]
118. UBC+UBE2C complex activates FANCL [SIGNOR; PMID 34199813]
119. UBC+UBE2D1 complex activates FANCL [SIGNOR; PMID 34199813]
120. UBC+UBE2D2 complex activates FANCL [SIGNOR; PMID 34199813]
121. UBC+UBE2D3 complex activates FANCL [SIGNOR; PMID 34199813]
122. UBC+UBE2D4 complex activates FANCL [SIGNOR; PMID 34199813]
123. UBC+UBE2E1 complex activates FANCL [SIGNOR; PMID 34199813]
124. UBC+UBE2E2 complex activates FANCL [SIGNOR; PMID 34199813]
125. UBC+UBE2E3 complex activates FANCL [SIGNOR; PMID 34199813]
126. UBC+UBE2G1 complex activates FANCL [SIGNOR; PMID 34199813]
127. UBC+UBE2G2 complex activates FANCL [SIGNOR; PMID 34199813]
128. UBC+UBE2H complex activates FANCL [SIGNOR; PMID 34199813]
129. UBC+UBE2I complex activates FANCL [SIGNOR; PMID 34199813]
130. UBC+UBE2J1 complex activates FANCL [SIGNOR; PMID 34199813]
131. UBC+UBE2J2 complex activates FANCL [SIGNOR; PMID 34199813]
132. UBC+UBE2K complex activates FANCL [SIGNOR; PMID 34199813]
133. UBC+UBE2L3 complex activates FANCL [SIGNOR; PMID 34199813]
134. UBC+UBE2L5 complex activates FANCL [SIGNOR; PMID 34199813]
135. UBC+UBE2L6 complex activates FANCL [SIGNOR; PMID 34199813]
136. UBC+UBE2M complex activates FANCL [SIGNOR; PMID 34199813]
137. UBC+UBE2N complex activates FANCL [SIGNOR; PMID 34199813]
138. UBC+UBE2NL complex activates FANCL [SIGNOR; PMID 34199813]
139. UBC+UBE2Q1 complex activates FANCL [SIGNOR; PMID 34199813]
140. UBC+UBE2Q2 complex activates FANCL [SIGNOR; PMID 34199813]
141. UBC+UBE2R2 complex activates FANCL [SIGNOR; PMID 34199813]
142. UBC+UBE2S complex activates FANCL [SIGNOR; PMID 34199813]
143. UBC+UBE2T complex activates FANCL [SIGNOR; PMID 34199813]
144. UBC+UBE2U complex activates FANCL [SIGNOR; PMID 34199813]
145. UBC+UBE2V1 complex activates FANCL [SIGNOR; PMID 34199813]
146. UBC+UBE2V2 complex activates FANCL [SIGNOR; PMID 34199813]
147. UBC+UBE2W complex activates FANCL [SIGNOR; PMID 34199813]
148. UBC+UBE2Z complex activates FANCL [SIGNOR; PMID 34199813]
149. FOXP3 (Forkhead box protein P3) regulates transcription of FANCL [HTRIdb; PMID 20554955]
150. Phosphorylation at Thr178 by GSK3B [PhosphoSite]
151. Binding partners, no direction known: CHCHD3 [HuRI, IntAct; PMID 25416956, 32296183]; FANCA [HINT, Wang; PMID 17289582, 17396147]; FANCE [HINT, Wang; PMID 33686268]; HES1 [HPRD, Lit-BM-17, Wang; PMID 18550849]; UBE2W [HINT, Lit-BM-17; PMID 19111657, 21229326, 19549727]

Intercellular roles and location: intracellular